FAM241A (chromosome 4 open reading frame 32)
Signalling relations curated in SPIKE. Organism: Homo sapiens.

Upstream: MYC activates (+) FAM241A by transcription regulation. MYC putative target genes [Zeller 2006, PMID 17093053]